MNXR187785: taxane 10beta-hydroxylase

Reaction: 10beta-hydroxytaxa-4(20),11-dien-5alpha-yl acetate + Flavin + H2O = taxa-4(20),11-dien-5alpha-yl acetate + Reduced flavin + O2
Not balanced or not checked.
Compounds:
- 10beta-hydroxytaxa-4(20),11-dien-5alpha-yl acetate (MNXM1618; chebi:50436), C22H34O3, charge 0, SMILES C=C1[C@@H](OC(C)=O)CC[C@@]2(C)C[C@H](O)C3=C(C)CC[C@@H](C[C@H]12)C3(C)C
- Flavin (MNXM729101; seedM:cpd11630), C12H9N4O2*, charge 0, SMILES [*]N1C2=CC(C)=C(C)C=C2N=C2C(=O)NC(=O)N=C21
- H2O (WATER; mnx:WATER), H2O, charge 0, SMILES [H]O[H]
- taxa-4(20),11-dien-5alpha-yl acetate (MNXM1951; chebi:30042), C22H34O2, charge 0, SMILES C=C1[C@@H](OC(C)=O)CC[C@@]2(C)CCC3=C(C)CC[C@@H](C[C@H]12)C3(C)C
- Reduced flavin (MNXM728242; seedM:cpd21035), C12H11N4O2*, charge 0, SMILES [*]N1C2=CC(C)=C(C)C=C2NC2C(=O)NC(=O)N=C21
- O2 (MNXM735438; chebi:15379), O2, charge 0, SMILES O=O
EC numbers: 1.14.14.105 (taxane 10beta-hydroxylase)

The same reaction in each source database:
- ModelSEED rxn48051: O2 + Taxa-4(20),11(12)-dien-5alpha-yl acetate + Reduced flavin = H2O + H+ + 5alpha-Acetoxytaxa-4(20),11(12)-dien-10beta-ol + Flavin
